COX7B (Homo sapiens): relations recorded in Recon X
The pairs below are inferred automatically from reactions and complexes. Any citations are for those, not for the pair itself.

COX7B catalyses a step that follows the step catalysed by ALDH1B1 [PMID 10453733, 10869362, 11047755, 12241082]; ALDH2 [PMID 10453733, 10869362, 11047755, 12241082]; ALDH3A2 [PMID 10453733, 10869362, 11047755, 12241082]; ALDH7A1 [PMID 10453733, 10869362, 11047755, 12241082]; ALDH9A1 [PMID 10453733, 10869362, 11047755, 12241082]; CYB5D1 [PMID 10869362, 12241082, 18831974]; SUOX [PMID 10869362, 12241082, 14729666]; VNN1 [PMID 10453733, 10869362, 11047755, 12241082]; VNN2 [PMID 10453733, 10869362, 11047755, 12241082]; VNN3P [PMID 10453733, 10869362, 11047755, 12241082].
COX7B catalyses a step that precedes the step catalysed by ALDH1B1 [PMID 10453733, 10869362, 11047755, 12241082]; ALDH2 [PMID 10453733, 10869362, 11047755, 12241082]; ALDH3A2 [PMID 10453733, 10869362, 11047755, 12241082]; ALDH7A1 [PMID 10453733, 10869362, 11047755, 12241082]; ALDH9A1 [PMID 10453733, 10869362, 11047755, 12241082]; CYB5D1 [PMID 10869362, 12241082, 18831974]; SOD2 [PMID 9376114, 10869362, 12241082, 12649272]; SUOX [PMID 10869362, 12241082, 14729666]; VNN1 [PMID 10453733, 10869362, 11047755, 12241082]; VNN2 [PMID 10453733, 10869362, 11047755, 12241082]; VNN3P [PMID 10453733, 10869362, 11047755, 12241082].
COX7B controls consumption of ferrocytochrome c [PMID 10869362, 12241082].
COX7B controls production of ferricytochrome c [PMID 10869362, 12241082]; superoxide [PMID 10869362, 12241082].
COX7B is in a complex with COX4I1 [PMID 14681455, 30030361, 30030519]; COX4I2; COX5A [PMID 14681455, 30030361, 30030519]; COX5B [PMID 14681455, 30030361, 30030519]; COX6A1 [PMID 14681455, 30030361, 30030519]; COX6A2; COX6B1 [PMID 14681455, 30030361, 30030519]; COX6B2; COX6C [PMID 14681455, 30030361, 30030519]; COX7A1; COX7A2 [PMID 14681455, 30030361, 30030519]; COX7A2L; COX7B2; COX7C [PMID 14681455, 30030361, 30030519]; COX8A [PMID 14681455, 30030361, 30030519]; COX8C.